Organism: Homo sapiens

Regulation collected from pathway and interaction resources:
CDX2 (Homeobox protein CDX-2) induces transcription of [this gene product] [DoRothEA-A, ExTRI, HTRI, HTRIdb, NTNU.Curated, SIGNOR, TRRUST, DoRothEA confidence A; PMID 15044625, 15364550, 24239897]
HNF1A (Hepatocyte nuclear factor 1-alpha) induces transcription of [this gene product] [DoRothEA-A, ExTRI, HTRI, HTRIdb, NTNU.Curated, SIGNOR, TRRUST, DoRothEA confidence A; PMID 15044625, 15364550, 24239897]
Small molecules without a cited paper, each acts on [this gene product]: 36462, 60838, 6450551 [CancerDrugsDB]

Intercellular roles and location: intracellular, transmembrane

Target: UGT1A10
Identifier: Q9HAW8
Protein name: UDP-glucuronosyltransferase 1A10